Crocc (MGI:MGI:3529431)
Organism: Mus musculus
Type: Gene Ontology causal activity model

Annotated activities:
- Crocc has actin binding [direct assay: PMID 15870283]
- Crocc has kinesin binding; input Klc1 [physical interaction: PMID 16018997]
- Crocc has kinesin binding; input Klc2 [physical interaction: PMID 16018997]
- Crocc has kinesin binding; input Klc3 [physical interaction: PMID 16018997]
- Crocc acts causally upstream of or within establishment of organelle localization (occurs in camera-type eye photoreceptor cell; occurs in retina) [mutant phenotype: PMID 15870283]
- Crocc acts causally upstream of or within ciliary basal body organization (occurs in camera-type eye photoreceptor cell; occurs in retina) [mutant phenotype: PMID 15870283]
- Crocc acts causally upstream of or within photoreceptor cell maintenance (occurs in retina; occurs in camera-type eye photoreceptor cell) [mutant phenotype: PMID 15870283]
- Crocc acts causally upstream of or within epithelial structure maintenance (occurs in tracheal epithelial cell; occurs in trachea) [mutant phenotype: PMID 15870283]
- Crocc has protein binding; input Dnm1; occurs in retina [physical interaction: PMID 23746204]
- Crocc has structural constituent of cytoskeleton; occurs in trachea; occurs in tracheal epithelial cell [mutant phenotype: PMID 15870283]
- Crocc has structural constituent of cytoskeleton; occurs in camera-type eye photoreceptor cell; occurs in retina [mutant phenotype: PMID 15870283]
Other statements:
- Crocc (located in centriole) [sequence orthology: PMID 24421332]
- Crocc (located in ciliary rootlet (part of camera-type eye photoreceptor cell; part of retina)) [mutant phenotype: PMID 15870283]
- Crocc (located in ciliary rootlet (part of retinal rod cell; part of retina)) [direct assay: PMID 23178122]
- Crocc (located in ciliary rootlet (part of tracheal epithelial cell; part of trachea)) [mutant phenotype: PMID 15870283]
- Crocc (located in ciliary rootlet) [direct assay: PMID 21212183]
- Crocc (located in photoreceptor inner segment (part of retina; part of retinal rod cell)) [direct assay: PMID 23178122]
- ciliary rootlet (part of retina) [mutant phenotype: PMID 23178122]